11-cis-retinal + NAD(+) + H2O = 11-cis-retinoate + NADH + 2 H(+)
Rhea reaction RHEA:47132

Left side:
- 11-cis-retinal: CHEBI:16066; formula C20H28O, charge 0; SMILES CC1=C(/C=C/C(C)=C/C=C\C(C)=C\C=O)C(C)(C)CCC1
- NAD(+) [NAD(1−)]: CHEBI:57540; formula C21H26N7O14P2, charge -1; SMILES NC(=O)c1ccc[n+]([C@@H]2O[C@H](COP(=O)([O-])OP(=O)([O-])OC[C@H]3O[C@@H](n4cnc5c(N)ncnc54)[C@H](O)[C@@H]3O)[C@@H](O)[C@H]2O)c1
- H2O [water]: CHEBI:15377; formula H2O, charge 0; SMILES O
Right side:
- 11-cis-retinoate: CHEBI:87435; formula C20H27O2, charge -1; SMILES CC1=C(/C=C/C(C)=C/C=C\C(C)=C\C(=O)[O-])C(C)(C)CCC1
- NADH [NADH(2−)]: CHEBI:57945; formula C21H27N7O14P2, charge -2; SMILES NC(=O)C1=CN([C@@H]2O[C@H](COP(=O)([O-])OP(=O)([O-])OC[C@H]3O[C@@H](n4cnc5c(N)ncnc54)[C@H](O)[C@@H]3O)[C@@H](O)[C@H]2O)C=CC1
- 2 x H(+) [hydron]: CHEBI:15378; formula H, charge 1; SMILES [H+]
Reaction SMILES (left to right): CC1=C(/C=C/C(C)=C/C=C\C(C)=C\C=O)C(C)(C)CCC1.NC(=O)C1=CC=C[N+]([C@@H]2O[C@H](COP(=O)([O-])OP(=O)([O-])OC[C@H]3O[C@@H](N4C=NC5=C4N=CN=C5N)[C@H](O)[C@@H]3O)[C@@H](O)[C@H]2O)=C1.[H]O[H]>>CC1=C(/C=C/C(C)=C/C=C\C(C)=C\C(=O)[O-])C(C)(C)CCC1.NC(=O)C1=CN([C@@H]2O[C@H](COP(=O)([O-])OP(=O)([O-])OC[C@H]3O[C@@H](N4C=NC5=C4N=CN=C5N)[C@H](O)[C@@H]3O)[C@@H](O)[C@H]2O)C=CC1.[H+].[H+]
Status: approved, chemically balanced.
Gene Ontology function: GO:0001758 retinal dehydrogenase (NAD+) activity
Specific form of: retinal + NAD(+) + H2O = retinoate + NADH + 2 H(+) (RHEA:16177)

Enzymes curated in Swiss-Prot (10 proteins, 10 organisms):
- Rattus norvegicus (Rat): Aldh1a1, Aldehyde dehydrogenase 1A1 (P51647; physiological direction left-to-right; experimental; PMID:7832787)
- Bos taurus (Bovine): ALDH1A1, Aldehyde dehydrogenase 1A1 (P48644; physiological direction left-to-right; by similarity)
- Equus caballus (Horse): ALDH1A1, Aldehyde dehydrogenase 1A1 (P15437; physiological direction left-to-right; by similarity)
- Gallus gallus (Chicken): ALDH1A1, Aldehyde dehydrogenase 1A1 (P27463; physiological direction left-to-right; by similarity)
- Homo sapiens (Human): ALDH1A1, Aldehyde dehydrogenase 1A1 (P00352; physiological direction left-to-right; by similarity)
- Macaca fascicularis (Crab-eating macaque) (Cynomolgus monkey): ALDH1A1, Aldehyde dehydrogenase 1A1 (Q8HYE4; by similarity)
- Mesocricetus auratus (Golden hamster): ALDH1A1, Aldehyde dehydrogenase 1A1 (P86886; physiological direction left-to-right; by similarity)
- Mus musculus (Mouse): Aldh1a1, Aldehyde dehydrogenase 1A1 (P24549; physiological direction left-to-right; curator inference; PMID:12851412)
- Oryctolagus cuniculus (Rabbit): ALDH1A1, Aldehyde dehydrogenase 1A1 (Q8MI17; physiological direction left-to-right; by similarity)
- Ovis aries (Sheep): ALDH1A1, Aldehyde dehydrogenase 1A1 (P51977; physiological direction left-to-right; by similarity)

Literature: PMID:7832787
